MNXR144012: reaction in the MetaNetX namespace

Reaction: 2-oxindole-3-acetate (MNXM1363657) + a reduced two electron carrier (MNXM36) = (indol-3-yl)acetate (MNXM383) + Acceptor (MNXM8975) + H2O (WATER)
Not balanced or not checked.
Compounds:
- 2-oxindole-3-acetate (MNXM1363657; chebi:188445), C10H8NO3, charge -1, SMILES O=C([O-])CC1C(=O)NC2=C1C=CC=C2
- a reduced two electron carrier (MNXM36; metacycM:Donor-H2), H4*, charge 0, SMILES [H][*]([H])([H])[H]
- (indol-3-yl)acetate (MNXM383; chebi:30854), C10H8NO2, charge -1, SMILES O=C([O-])CC1=CNC2=C1C=CC=C2
- Acceptor (MNXM8975; keggC:C00028)
- H2O (WATER; mnx:WATER), H2O, charge 0, SMILES [H]O[H]

The same reaction in each source database:
- MetaCyc RXN-3181: (indol-3-yl)acetate + H2O + an oxidized electron carrier => 2-oxoindole-3-acetate + a reduced two electron carrier
- ModelSEED rxn43794: H2O + Indoleacetate + Acceptor = 2-indolinone-3-acetate + Donor-H2
